Possible Homo sapiens genes, matched automatically to the figure's text: GRB2, CAT, UNK, SAT1

Caption: Redox potential of antioxidants: In healthy cells, oxide free radicals generated from mitochondria and cell membrane NADPH Oxidases (NOX) are detoxified by the endogenous antioxidants, catalases (CAT), Glutathione Peroxidases (GPx) and Superoxide Dismutases (SOD). A constitutively low level of Reactive Oxygen Species (ROS) stimulate Protein Kinases (PK) B/C for maintaining cellular homeostasis while, higher levels can result in the change in mitochondrial membrane potential leading to apoptosis or cell death. Cancer cells have higher levels of oxidative stress as compared to the normal cells allowing them to activate several signaling pathways and transcription factors. Any imbalances in the redox-sensitive signaling pathways, Mitogen Activated Protein Kinases (MAPK) and PK B/C may result in the tumor growth. The Ras-Raf-MEK-ERK pathway (also known as the MAPK/ERK pathway) is the signaling cascade from cell membrane receptor complex to the nucleus. During excessive oxidative stress, Apoptosis Signal-regulating Kinase 1 (Ask1) induces apoptosis by activating c-Jun N-terminal Kinases (JNK) and p38 MAPK pathways. It may also lead to the inactivation and proteolytic degradation of PK molecules leading to the initiation of apoptosis or cell death signaling. The redox regulation of cellular oxidative stress is achieved either by activation or repression of the antioxidant genes through several transcription factors, acting individually or in combination. Objects in RED show the pathways activated directly by oxides radicals and the objects in GREEN indicate pathways regulating the cellular antioxidant mechanisms. Abbreviations: cAMP, cyclic Adenosine Monophosphate; ATP, Adenosine Triphosphate; ERK, Extracellular Signal-regulated Kinases; O2, oxygen.
Paper: Redox Potential of Antioxidants in Cancer Progression and Prevention. Sajan George, et al. Antioxidants (Basel). 2020 Nov;9(11):1156. PMC7699713, Figure 1
Pathway figure: Redox Potential of Antioxidants in Cancer Progression and Prevention
